Text mining of the figure suggests these Caenorhabditis elegans genes: hif-1, egl-9, daf-2, daf-16, smf-3, ftn-1, ftn-2

Caption: Pathways regulating cellular iron metabolism in C. elegans. Iron deficiency-HIF-1 pathway: this pathway is activated in response to iron deficiency or hypoxia and results in HIF-1 dependent repression of ftn-1 and ftn-2 and activation of smf-3. This leads to reduced iron storage and increased iron uptake, ultimately increasing the cellular iron pool and promoting survival during iron limitation. Insulin/insulin growth factor-1 (IGF-1) signaling (IIS) pathway: the IIS pathway is a conserved pathway in worms, flies and in vertebrates that regulates the transcription factor DAF-16/FOXO. DAF-16/FOXO regulates genes in essential processes, such as metabolism, stress resistance, pathogen defense and lifespan extension. Activated IIS initiates a phosphorylation cascade that leads to the cytoplasmic retention of DAF-16/FOXO and inhibits its function. Nutrient deprivation reduces IIS leading to the nuclear localization of DAF-16 to activate ftn-1. Glucose upregulates smf-3 expression, but whether DAF-16 directly regulates smf-3 remains to be determined. This pathway provides a mechanism to increase cellular iron by reducing ftn-1 when nutrients are abundant to promote growth and to reduce cellular iron during stress by increasing ftn-1 to limit iron-catalyzed oxidative stress.
Paper: Mechanisms of iron metabolism in Caenorhabditis elegans. Cole P. Anderson, et al. Front Pharmacol. 2014;5:113. PMC4033076, F3
Pathway figure: Pathways regulating cellular iron metabolism in C
